ACTA1 mutation
KEGG variant 58v1, Homo sapiens
Type: Loss of function
Gene: ACTA1  actin alpha 1, skeletal muscle

Variations:
* mutations; OmimVar: 102610

Networks:
* Cytoskeleton in muscle cells (nt06539)

Diseases:
* Congenital myopathy (H01810)
* Scapulohumeroperoneal myopathy (H02721)

References:
* Laing NG et al. Mutations and polymorphisms of the skeletal muscle alpha-actin gene (ACTA1). Hum Mutat 30:1267-77 (2009) doi:10.1002/humu.21059
* Zukosky K et al. Association of a Novel ACTA1 Mutation With a Dominant Progressive Scapuloperoneal Myopathy in an Extended Family. JAMA Neurol 72:689-98 (2015) doi:10.1001/jamaneurol.2015.37
